capsule polysaccharide,outer core capsule polysaccharide biosynthesis locus of Acinetobacter baumannii (PUL0080)
============================================================

Experimentally studied polysaccharide utilization locus (dbCAN-PUL).
Substrate: capsule polysaccharide,outer core capsule polysaccharide
Direction: biosynthesis
Organism: Acinetobacter baumannii
Genome: CP010397, 593212-603622
Loci: gtrOC1-pda2-gtrOC18-gtrOC19-rmlB-rmlD-rmlA-rmlC-gtrOC20-gtrOC21
Evidence: sequence homology analysis
PMID: 31396168
CAZyme families: CE4,GT4,GT2
Paper: Identification of Potential Virulence Factors in the Model Strain Acinetobacter baumannii A118. 31396168, Front Microbiol. 2019 Jul 23;10:1599. doi: 10.3389/fmicb.2019.01599. eCollection 2019.

Acinetobacter baumannii A118, a strain isolated from the blood of an infected patient, is naturally competent and unlike most clinical strains, is susceptible to a variety of different antibiotics including those usually used for selection in genetic manipulations. These characteristics make strain A118 a convenient model for genetic studies of A. baumannii. To identify potential virulence factors, its complete genome was analyzed and compared to other A. baumannii genomes. A. baumannii A118 includes gene clusters coding for the acinetobactin and baumannoferrin iron acquisition systems. Iron-regulated expression of the BauA outer membrane receptor for ferric-acinetobactin complexes was confirmed as well as the utilization of acinetobactin. A. baumannii A118 also possesses the feoABC genes, which code for the main bacterial ferrous uptake system. The functionality of baumannoferrin was suggested by the ability of A. baumannii A118 culture supernatants to cross feed an indicator BauA-deficient strain plated on iron-limiting media. A. baumannii A118 behaved as non-motile but included the csuA/BABCDE chaperone-usher pilus assembly operon and produced biofilms on polystyrene and glass surfaces. While a known capsular polysaccharide (K) locus was identified, the outer core polysaccharide (OC) locus, which belongs to group B, showed differences with available sequences. Our results show that despite being susceptible to most antibiotics, strain A118 conserves known virulence-related traits enhancing its value as model to study A. baumannii pathogenicity.

Genes in order:

RU84_02930, 1-927 (+)
RU84_02935, 995-1882 (+)
RU84_02940, 1896-2705 (+): CAZyme, CE4
RU84_02945, 2708-3691 (+): CAZyme, GT4
RU84_02950, 3704-4747 (+)
RU84_02955, 4883-5950 (+)
RU84_02960, 5953-6846 (+)
RU84_02965, 6843-7733 (+)
RU84_02970, 7723-8274 (+)
RU84_02975, 8302-9321 (-): CAZyme, GT2 + GT2_Glycos_transf_2
RU84_02980, 9359-10297 (-)
RU84_02985, 10297-10411 (-)